Reaction: 5 2-C-methyl-D-erythritol 2,4-cyclic diphosphate (MNXM1168) + 2 a reduced ferredoxin [iron-sulfur] cluster (MNXM169) = 5 (2E)-4-hydroxy-3-methylbut-2-enyl diphosphate (MNXM1370498) + 2 an oxidized ferredoxin [iron-sulfur] cluster (MNXM178) + 5 H2O (WATER)
Not balanced or not checked.
Compounds:
- 2-C-methyl-D-erythritol 2,4-cyclic diphosphate (MNXM1168; chebi:58483), C5H10O9P2, charge -2, SMILES C[C@@]1(CO)OP(=O)([O-])OP(=O)([O-])OC[C@H]1O
- a reduced ferredoxin [iron-sulfur] cluster (MNXM169; metacycM:Reduced-ferredoxins), Fe2S2*8, charge 1, SMILES [*][*][Fe+2]1([*][*])[S-2][Fe+3]([*][*])([*][*])[S-2]1
- (2E)-4-hydroxy-3-methylbut-2-enyl diphosphate (MNXM1370498; chebi:128753), C5H9O8P2, charge -3, SMILES C/C(=C\COP(=O)([O-])OP(=O)([O-])[O-])CO
- an oxidized ferredoxin [iron-sulfur] cluster (MNXM178; metacycM:Oxidized-ferredoxins), Fe2S2*8, charge 2, SMILES [*][*][Fe+3]1([*][*])[S-2][Fe+3]([*][*])([*][*])[S-2]1
- H2O (WATER; mnx:WATER), H2O, charge 0, SMILES [H]O[H]

The same reaction in each source database:
- ModelSEED: 10 H+ + 5 2-C-methyl-D-erythritol2-4-cyclodiphosphate + 2 Reducedferredoxin = 5 H2O + 5 1-Hydroxy-2-methyl-2-butenyl 4-diphosphate + 2 Oxidizedferredoxin

Names: R__E__4_hydroxy_3_methylbut_2_en_1_yl_diphosphate_oxidized_ferredoxin_oxidoreductase__hydrating_; R_E__4_hydroxy_3_methylbut_2_en_1_yl_diphosphate_oxidized_ferredoxin_oxidoreductase__hydrating_; R_R08689_c

Source identifiers: ModelSEED rxn31548
MetaNetX MNXR179883
